CSP and XIP activation of comX (, ), and some possible models for the interaction of low pH with the ComR/ComS feedback system that controls PcomX
Sharply Tuned pH Response of Genetic Competence Regulation in Streptococcus mutans: a Microfluidic Study of the Environmental Sensitivity of comX. Minjun Son, et al. Appl Environ Microbiol. 2015 Aug;81(16):5622-5631. PMC4510173, F7

CSP and XIP activation of comX (, ), and some possible models for the interaction of low pH with the ComR/ComS feedback system that controls PcomX. ComS is processed to form XIP, which forms with ComR a complex that is the immediate activator of PcomX. We have previously hypothesized that ComR may form an activating complex with either XIP or ComS (). CSP activates the ComD/ComE two-component system, which in turn stimulates the ComR/ComS system, although the connecting pathway is not known. Low pH could potentially suppress PcomX activity by inhibiting import of exogenous XIP (scenario 1), inhibiting expression of comS (scenario 2), inhibiting formation of the ComR/ComS or ComR/XIP complex that activates transcription of both comS and comX (scenario 3), or enhancing degradation of ComS and/or XIP (scenario 4). (Adapted from reference with permission of John Wiley & Sons [copyright 2012 Blackwell Publishing Ltd.].)
